PMID:27106103_LN_enabled by Opa3 Mmus
Organism: Mus musculus
Type: Gene Ontology causal activity model
Gene products: Opa3

Activities:
1. activity of Opa3 [mutant phenotype: PMID 27106103]
   is causally upstream of or within step 2 (bone development) [mutant phenotype: PMID 27106103]

2. bone development
   results in development of: cranium [PMID 27106103]

3. activity of Opa3 [mutant phenotype: PMID 27106103]
   is causally upstream of or within step 4 (fat cell differentiation) [mutant phenotype: PMID 27106103]

4. fat cell differentiation
   occurs in: bone marrow [PMID 27106103]; tibia [PMID 27106103]

5. activity of Opa3 [mutant phenotype: PMID 27106103]
   is causally upstream of or within step 6 (bone development) [mutant phenotype: PMID 27106103]

6. bone development
   results in development of: femur [PMID 27106103]

7. activity of Opa3 [mutant phenotype: PMID 27106103]
   is causally upstream of or within step 8 (bone development) [mutant phenotype: PMID 27106103]

8. bone development
   results in development of: lumbar vertebra [PMID 27106103]